Pathway figure: Schematic summary of the regulatory mechanisms
Paper: Metformin Reduces the Senescence of Renal Tubular Epithelial Cells in Diabetic Nephropathy via the MBNL1/miR-130a-3p/STAT3 Pathway. Xue Jiang, et al. Oxid Med Cell Longev. 2020;2020:8708236. PMC7035567, Figure 8
Text mining of the figure suggests these Homo sapiens genes: MBNL1, STAT3

Caption: The schematic summary of the regulatory mechanisms. Metformin reduces the senescence of renal tubular epithelial cells in diabetic nephropathy via the MBNL1/miR-130a-3p/STAT3 pathway.
